# NIMA (never in mitosis gene a)- related kinase (NEK) family
Organism: Homo sapiens
Source: scConnect, family

Members (11):
NEK1, NEK10, NEK11, NEK2, NEK3, NEK4, NEK5, NEK6, NEK7, NEK8, NEK9